Text mining of the figure suggests these Homo sapiens genes: DKK3, QSOX1, STAT3, BACH1, MARCKS, CHI3L1, SOX2, MAF, CTLA4

Caption: QSOX1, which is secreted by tumor-associated fibroblasts within the microenvironment, promotes the production of reactive oxygen species and induces PD-L1 expression in dormant esophageal cancer stem cells. PD-L1 overexpression induced by QSOX1 elicits an immune effect on CD8 + T cells and helps dormant esophageal cancer stem cells evade the immune system. Dormant breast cancer stem cells can secrete the DKK3 protein, which creates an immunosuppressive microenvironment enriched with regulatory T cells (Tregs) to ensure immune evasion. Dormant breast CSCs escape NK cell cytotoxicity by upregulating BACH1 and SOX2. In triple-negative breast cancer, CHI3L1 secreted by cancer stem cells mediates immune escape by activating the MAF/CTLA4 pathway. Bone marrow-derived mesenchymal stem cells (MSCs), via their secretion of exosomes enriched with miR-23b, can suppress MARCKS expression in metastatic breast cancer cells, which results in their dormancy. Moreover, MSCs can cause tumor cell dormancy and create drug-resistant phenotypes through the effects of exosomes containing miR-222/223
Paper: Regulating the dormancy of cancer stem cells: a novel approach to preventing cancer relapse. Qian Wang, et al. Cell Death Dis. 2026 Dec;17(1). PMC13186972, F5
Pathway figure: Influence of the tumor immune microenvironment on dormant cancer stem cells
